HSP30 (SGD:S000000615)
Organism: Saccharomyces cerevisiae S288C
Type: Gene Ontology causal activity model

Annotated activities:
- HSP30 acts in negative regulation of ATP-dependent activity [mutant phenotype: PMID 9250391]
- HSP30 has no recorded molecular function [no data found: GO_REF:0000015]
Other statements:
- HSP30 (located in endoplasmic reticulum) [high throughput direct assay: PMID 26928762]
- HSP30 (located in plasma membrane) [high throughput direct assay: PMID 16622836]